Relations of Homo sapiens CNN3 in Comparative Toxicogenomics Database, through Pathway Commons
This database curates links between chemicals and genes. Its gene-to-gene pairs are inferred by rule, often only because both genes are linked to the same chemical, so the cited papers may not show a direct effect.

CNN3 has its expression controlled by INS [PMID 28628672]; NAT10 [PMID 35877022].
CNN3 has its state changed by OGA.
CNN3 is affected by 1-chloro-2,4-dinitrobenzene; 17beta-estradiol [PMID 22574217]; 2,4-dibromophenyl 2,4,6-tribromophenyl ether [PMID 31675489]; 3-isobutyl-1-methyl-7H-xanthine [PMID 28628672]; 4,4'-sulfonyldiphenol [PMID 28628672, 34186270]; Bisphenol B [PMID 34186270]; Selenium [PMID 19244175]; aflatoxin B1 [PMID 27153756]; antimycin A [PMID 33512557]; benzo[a]pyrene [PMID 27901495]; bisphenol A [PMID 22649256, 30903817, 31601247, 34186270]; bisphenol F [PMID 28628672, 34186270]; cadmium atom [PMID 24284285]; cadmium dichloride [PMID 26472689]; caffeine [PMID 35688186]; carbamazepine [PMID 25979313]; cisplatin [PMID 21858171]; copper(II) oxide [PMID 25470785]; copper(II) sulfate [PMID 19549813]; cyclosporin A [PMID 20106945, 25562108, 27989131]; dexamethasone [PMID 28628672]; diethylstilbestrol [PMID 36621641]; enzyme inhibitor [PMID 23301498]; ethanol [PMID 20621659]; indometacin [PMID 28628672].
CNN3 is affected by ivermectin [PMID 32959892]; perfluorooctanoic acid [PMID 26879310]; piroxicam [PMID 21858171]; rotenone [PMID 28374803, 33512557]; sulforaphane [PMID 31838189]; sunitinib [PMID 31533062]; tebufenpyrad [PMID 33512557]; temozolomide [PMID 31758290]; thapsigargin [PMID 22378314]; trichostatin A [PMID 24935251]; tunicamycin [PMID 22378314]; valproic acid [PMID 29154799].